A biochemical reaction

## Equation
dTDP-6-deoxy-beta-L-talose + NADP+ <=> dTDP-4-dehydro-beta-L-rhamnose + NADPH + H+

## Compounds
* NADPH (C00005, C21H30N7O17P3)
* NADP+ (C00006, C21H29N7O17P3)
* H+ (C00080, H)
* dTDP-4-dehydro-beta-L-rhamnose (C00688, C16H24N2O15P2)
* dTDP-6-deoxy-beta-L-talose (C03187, C16H26N2O15P2)

## Substrate-product pairs
* NADPH / NADP+ (RC00001)
* dTDP-4-dehydro-beta-L-rhamnose / dTDP-6-deoxy-beta-L-talose (RC00182)

## Pathways
* Polyketide sugar unit biosynthesis (map00523)
* Biosynthesis of various nucleotide sugars (map00541)
* Metabolic pathways (map01100)
* Biosynthesis of secondary metabolites (map01110)

Name of this reaction: dTDP-6-deoxy-L-talose:NADP+ 4-oxidoreductase
KEGG reaction R02776

## Enzymes
* dTDP-6-deoxy-L-talose 4-dehydrogenase (NADP+) (EC 1.1.1.134)
* dTDP-6-deoxy-L-talose 4-dehydrogenase [NAD(P)+] (EC 1.1.1.344)

## Orthologs
* dTDP-6-deoxy-L-talose 4-dehydrogenase [NAD(P)+] (tal, K19652)

## Comment
* NAD+ (see R10190)

## Cross-references
* RHEA: 23651
